Organism: Caulobacter sp. (strain K31)

Sub-pathway: ADP-L-glycero-beta-D-manno-heptose from D-glycero-beta-D-manno-heptose 7-phosphate
Step 1 of 4: Bifunctional protein HldE, gene hldE (Caul_4946), UniProt B0T663, EC 2.7.1.167, 2.7.7.70
  D-glycero-beta-D-manno-heptose 7-phosphate + ATP = D-glycero-beta-D-manno-heptose 1,7-bisphosphate + ADP + H(+) [RHEA:27473]
  D-glycero-beta-D-manno-heptose 1-phosphate + ATP + H(+) = ADP-D-glycero-beta-D-manno-heptose + diphosphate [RHEA:27465]
  Evidence for the pathway: by sequence model
Step 3 of 4: Bifunctional protein HldE, gene hldE (Caul_4946), UniProt B0T663, EC 2.7.1.167, 2.7.7.70
  D-glycero-beta-D-manno-heptose 7-phosphate + ATP = D-glycero-beta-D-manno-heptose 1,7-bisphosphate + ADP + H(+) [RHEA:27473]
  D-glycero-beta-D-manno-heptose 1-phosphate + ATP + H(+) = ADP-D-glycero-beta-D-manno-heptose + diphosphate [RHEA:27465]
  Evidence for the pathway: by sequence model

Pathway: ADP-L-glycero-beta-D-manno-heptose biosynthesis (nucleotide-sugar biosynthesis) in Caulobacter sp. (strain K31).
